MNXR130897: xanthine oxidase

Reaction: 6-methyladenine (MNXM14989) + O2 (MNXM735438) + H2O (WATER) = 6-Methylamino-7,9-dihydropurin-8-one (MNXM166642) + H2O2 (MNXM732620)
Mass and charge balanced.
Compounds:
- 6-methyladenine (MNXM14989; chebi:28871), C6H7N5, charge 0, SMILES CNC1=C2N=CNC2=NC=N1
- O2 (MNXM735438; chebi:15379), O2, charge 0, SMILES O=O
- H2O (WATER; mnx:WATER), H2O, charge 0, SMILES [H]O[H]
- 6-Methylamino-7,9-dihydropurin-8-one (MNXM166642; sabiorkM:27164), C6H7N5O, charge 0, SMILES CNC1=C2N=C(O)NC2=NC=N1
- H2O2 (MNXM732620; chebi:16240), H2O2, charge 0, SMILES [H]OO[H]
EC numbers: 1.17.3.2 (xanthine oxidase)

The same reaction in each source database:
- SABIO-RK 11900: H2O + O2 + 6-Methylaminopurine = H2O2 + 6-Methylamino-7,9-dihydropurin-8-one
